# probable binding protein component of ABC transporter (PA0323)

Organism: Pseudomonas aeruginosa PAO1
Location: Periplasmic
General function: polyamine transport
Specific function: polyamine binding

## Gene Ontology
Component: periplasmic space
Function: polyamine binding
Process: polyamine transport